Organism: Bos taurus
Type: enzyme
General function: Involved in purinergic nucleotide receptor activity, G-
Specific function: Receptor for UDP-glucose and other UDP-sugar coupled to G-proteins. Not activated by ATP, ADP, UTP or ATP (By similarity).

## Associated metabolites
D-Glucose; Sucrose; Uridine diphosphate glucose; ADP

Protein: P2Y purinoceptor 14 (gene P2RY14, UniProt Q3SX17, BMDBP02044)